amyloid beta-protein (25-35)
Mus musculus, Comparative Toxicogenomics Database, MeSH C074636

Amyloid beta-protein (25-35) results in increased expression of protein:
- Bax, Mgll, Ptgs2, Tnf (PMID 30769029)

Amyloid beta-protein (25-35) results in increased secretion of protein:
- Il1b, Tnf (PMID 27757991)

Amyloid beta-protein (25-35) results in decreased expression of protein:
- Bcl2 (PMID 30769029)

Amyloid beta-protein (25-35) results in increased cleavage of protein:
- Casp3 (PMID 30769029)

Amyloid beta-protein (25-35) affects the localization of protein:
- Gja1 (PMID 27757991)

Interactions in context:
- forsythiaside inhibits the reaction [amyloid beta-protein (25-35) results in increased expression of BAX protein] (PMID 30769029)
- Rimonabant inhibits the reaction [forsythiaside inhibits the reaction [amyloid beta-protein (25-35) results in increased expression of BAX protein]] (PMID 30769029)
- forsythiaside inhibits the reaction [amyloid beta-protein (25-35) results in decreased expression of BCL2 protein] (PMID 30769029)
- Rimonabant inhibits the reaction [forsythiaside inhibits the reaction [amyloid beta-protein (25-35) results in decreased expression of BCL2 protein]] (PMID 30769029)
- forsythiaside inhibits the reaction [amyloid beta-protein (25-35) results in increased cleavage of CASP3 protein] (PMID 30769029)
- Rimonabant inhibits the reaction [forsythiaside inhibits the reaction [amyloid beta-protein (25-35) results in increased cleavage of CASP3 protein]] (PMID 30769029)
- (3R)-((2,3-dihydro-5-methyl-3-((4-morpholinyl)methyl)pyrrolo-(1,2,3-de)-1,4-benzoxazin-6-yl)(1-naphthalenyl))methanone inhibits the reaction [amyloid beta-protein (25-35) affects the localization of GJA1 protein] (PMID 27757991)
- (3R)-((2,3-dihydro-5-methyl-3-((4-morpholinyl)methyl)pyrrolo-(1,2,3-de)-1,4-benzoxazin-6-yl)(1-naphthalenyl))methanone inhibits the reaction [amyloid beta-protein (25-35) results in increased secretion of IL1B protein] (PMID 27757991)
- forsythiaside inhibits the reaction [amyloid beta-protein (25-35) results in increased expression of MGLL protein] (PMID 30769029)
- forsythiaside inhibits the reaction [amyloid beta-protein (25-35) results in increased expression of PTGS2 protein] (PMID 30769029)
- Rimonabant inhibits the reaction [forsythiaside inhibits the reaction [amyloid beta-protein (25-35) results in increased expression of PTGS2 protein]] (PMID 30769029)
- (3R)-((2,3-dihydro-5-methyl-3-((4-morpholinyl)methyl)pyrrolo-(1,2,3-de)-1,4-benzoxazin-6-yl)(1-naphthalenyl))methanone inhibits the reaction [amyloid beta-protein (25-35) results in increased secretion of TNF protein] (PMID 27757991)
- forsythiaside inhibits the reaction [amyloid beta-protein (25-35) results in increased expression of TNF protein] (PMID 30769029)
- glyceryl 2-arachidonate inhibits the reaction [amyloid beta-protein (25-35) results in increased expression of TNF protein] (PMID 30769029)
- Rimonabant inhibits the reaction [forsythiaside inhibits the reaction [amyloid beta-protein (25-35) results in increased expression of TNF protein]] (PMID 30769029)

Effects on cell and tissue processes:
- (3R)-((2,3-dihydro-5-methyl-3-((4-morpholinyl)methyl)pyrrolo-(1,2,3-de)-1,4-benzoxazin-6-yl)(1-naphthalenyl))methanone inhibits the reaction [[amyloid beta-protein (25-35) results in increased ATP export] which results in increased secretion of Adenosine Triphosphate], in Hippocampus, Astrocytes (PMID 27757991)
- amyloid beta-protein (25-35) results in increased ATP export, in Hippocampus, Astrocytes (PMID 27757991)
- [amyloid beta-protein (25-35) results in increased ATP export] which results in increased secretion of Adenosine Triphosphate, in Hippocampus, Astrocytes (PMID 27757991)
- GJA1 protein modified form inhibits the reaction [[amyloid beta-protein (25-35) results in increased ATP export] which results in increased secretion of Adenosine Triphosphate], in Hippocampus, Astrocytes (PMID 27757991)
- (3R)-((2,3-dihydro-5-methyl-3-((4-morpholinyl)methyl)pyrrolo-(1,2,3-de)-1,4-benzoxazin-6-yl)(1-naphthalenyl))methanone inhibits the reaction [amyloid beta-protein (25-35) results in decreased gap junction hemi-channel activity], in Cerebral Cortex, Astrocytes, Cells, Cultured (PMID 27757991)
- amyloid beta-protein (25-35) results in decreased gap junction hemi-channel activity, in Cerebral Cortex, Astrocytes, Cells, Cultured (PMID 27757991)
- (3R)-((2,3-dihydro-5-methyl-3-((4-morpholinyl)methyl)pyrrolo-(1,2,3-de)-1,4-benzoxazin-6-yl)(1-naphthalenyl))methanone inhibits the reaction [[amyloid beta-protein (25-35) results in increased glutamate secretion] which results in increased secretion of Glutamic Acid], in Hippocampus, Astrocytes (PMID 27757991)
- amyloid beta-protein (25-35) results in increased glutamate secretion, in Hippocampus, Astrocytes (PMID 27757991)
- [amyloid beta-protein (25-35) results in increased glutamate secretion] which results in increased secretion of Glutamic Acid, in Hippocampus, Astrocytes (PMID 27757991)
- GJA1 protein modified form inhibits the reaction [[amyloid beta-protein (25-35) results in increased glutamate secretion] which results in increased secretion of Glutamic Acid], in Hippocampus, Astrocytes (PMID 27757991)
- (3R)-((2,3-dihydro-5-methyl-3-((4-morpholinyl)methyl)pyrrolo-(1,2,3-de)-1,4-benzoxazin-6-yl)(1-naphthalenyl))methanone inhibits the reaction [[amyloid beta-protein (25-35) results in increased import into cell] which results in increased uptake of Ethidium], in Cerebral Cortex, Astrocytes, Cells, Cultured (PMID 27757991)
- (3R)-((2,3-dihydro-5-methyl-3-((4-morpholinyl)methyl)pyrrolo-(1,2,3-de)-1,4-benzoxazin-6-yl)(1-naphthalenyl))methanone inhibits the reaction [[amyloid beta-protein (25-35) results in increased import into cell] which results in increased uptake of Ethidium], in Hippocampus, Astrocytes (PMID 27757991)
- (3R)-((2,3-dihydro-5-methyl-3-((4-morpholinyl)methyl)pyrrolo-(1,2,3-de)-1,4-benzoxazin-6-yl)(1-naphthalenyl))methanone inhibits the reaction [[amyloid beta-protein (25-35) results in increased import into cell] which results in increased uptake of Ethidium], in CA1 Region, Hippocampal, Pyramidal Cells (PMID 27757991)
- amyloid beta-protein (25-35) results in increased import into cell, in Cerebral Cortex, Astrocytes, Cells, Cultured (PMID 27757991)
- amyloid beta-protein (25-35) results in increased import into cell, in Hippocampus, Astrocytes (PMID 27757991)
- amyloid beta-protein (25-35) results in increased import into cell, in CA1 Region, Hippocampal, Pyramidal Cells (PMID 27757991)
- [amyloid beta-protein (25-35) results in increased import into cell] which results in increased uptake of Ethidium, in Cerebral Cortex, Astrocytes, Cells, Cultured (PMID 27757991)
- [amyloid beta-protein (25-35) results in increased import into cell] which results in increased uptake of Ethidium, in Hippocampus, Astrocytes (PMID 27757991)
- [amyloid beta-protein (25-35) results in increased import into cell] which results in increased uptake of Ethidium, in CA1 Region, Hippocampal, Pyramidal Cells (PMID 27757991)
- GJA1 protein affects the reaction [[amyloid beta-protein (25-35) results in increased import into cell] which results in increased uptake of Ethidium], in Cerebral Cortex, Astrocytes, Cells, Cultured (PMID 27757991)
- GJA1 protein modified form inhibits the reaction [[amyloid beta-protein (25-35) results in increased import into cell] which results in increased uptake of Ethidium], in Cerebral Cortex, Astrocytes, Cells, Cultured (PMID 27757991)
- glyceryl 2-arachidonate inhibits the reaction [[amyloid beta-protein (25-35) results in increased import into cell] which results in increased uptake of Ethidium], in Cerebral Cortex, Astrocytes, Cells, Cultured (PMID 27757991)
- glyceryl 2-arachidonate inhibits the reaction [[amyloid beta-protein (25-35) results in increased import into cell] which results in increased uptake of Ethidium], in Hippocampus, Astrocytes (PMID 27757991)
- glyceryl 2-arachidonate inhibits the reaction [[amyloid beta-protein (25-35) results in increased import into cell] which results in increased uptake of Ethidium], in CA1 Region, Hippocampal, Pyramidal Cells (PMID 27757991)
- IL1RN protein inhibits the reaction [[amyloid beta-protein (25-35) results in increased import into cell] which results in increased uptake of Ethidium], in Cerebral Cortex, Astrocytes, Cells, Cultured (PMID 27757991)
- methanandamide inhibits the reaction [[amyloid beta-protein (25-35) results in increased import into cell] which results in increased uptake of Ethidium], in Cerebral Cortex, Astrocytes, Cells, Cultured (PMID 27757991)
- methanandamide inhibits the reaction [[amyloid beta-protein (25-35) results in increased import into cell] which results in increased uptake of Ethidium], in Hippocampus, Astrocytes (PMID 27757991)
- methanandamide inhibits the reaction [[amyloid beta-protein (25-35) results in increased import into cell] which results in increased uptake of Ethidium], in CA1 Region, Hippocampal, Pyramidal Cells (PMID 27757991)
- N(6)-(1-iminoethyl)lysine analog inhibits the reaction [[amyloid beta-protein (25-35) results in increased import into cell] which results in increased uptake of Ethidium], in Cerebral Cortex, Astrocytes, Cells, Cultured (PMID 27757991)
- Rimonabant inhibits the reaction [(3R)-((2,3-dihydro-5-methyl-3-((4-morpholinyl)methyl)pyrrolo-(1,2,3-de)-1,4-benzoxazin-6-yl)(1-naphthalenyl))methanone inhibits the reaction [[amyloid beta-protein (25-35) results in increased import into cell] which results in increased uptake of Ethidium]], in Cerebral Cortex, Astrocytes, Cells, Cultured (PMID 27757991)
- Rimonabant inhibits the reaction [(3R)-((2,3-dihydro-5-methyl-3-((4-morpholinyl)methyl)pyrrolo-(1,2,3-de)-1,4-benzoxazin-6-yl)(1-naphthalenyl))methanone inhibits the reaction [[amyloid beta-protein (25-35) results in increased import into cell] which results in increased uptake of Ethidium]], in Hippocampus, Astrocytes (PMID 27757991)
- Rimonabant inhibits the reaction [(3R)-((2,3-dihydro-5-methyl-3-((4-morpholinyl)methyl)pyrrolo-(1,2,3-de)-1,4-benzoxazin-6-yl)(1-naphthalenyl))methanone inhibits the reaction [[amyloid beta-protein (25-35) results in increased import into cell] which results in increased uptake of Ethidium]], in CA1 Region, Hippocampal, Pyramidal Cells (PMID 27757991)
- Rimonabant inhibits the reaction [glyceryl 2-arachidonate inhibits the reaction [[amyloid beta-protein (25-35) results in increased import into cell] which results in increased uptake of Ethidium]], in Cerebral Cortex, Astrocytes, Cells, Cultured (PMID 27757991)
- Rimonabant inhibits the reaction [glyceryl 2-arachidonate inhibits the reaction [[amyloid beta-protein (25-35) results in increased import into cell] which results in increased uptake of Ethidium]], in Hippocampus, Astrocytes (PMID 27757991)
- Rimonabant inhibits the reaction [glyceryl 2-arachidonate inhibits the reaction [[amyloid beta-protein (25-35) results in increased import into cell] which results in increased uptake of Ethidium]], in CA1 Region, Hippocampal, Pyramidal Cells (PMID 27757991)
- Rimonabant inhibits the reaction [methanandamide inhibits the reaction [[amyloid beta-protein (25-35) results in increased import into cell] which results in increased uptake of Ethidium]], in Cerebral Cortex, Astrocytes, Cells, Cultured (PMID 27757991)
- Rimonabant inhibits the reaction [methanandamide inhibits the reaction [[amyloid beta-protein (25-35) results in increased import into cell] which results in increased uptake of Ethidium]], in Hippocampus, Astrocytes (PMID 27757991)
- Rimonabant inhibits the reaction [methanandamide inhibits the reaction [[amyloid beta-protein (25-35) results in increased import into cell] which results in increased uptake of Ethidium]], in CA1 Region, Hippocampal, Pyramidal Cells (PMID 27757991)
- SB 203580 inhibits the reaction [[amyloid beta-protein (25-35) results in increased import into cell] which results in increased uptake of Ethidium], in Cerebral Cortex, Astrocytes, Cells, Cultured (PMID 27757991)
- SR 144528 inhibits the reaction [(3R)-((2,3-dihydro-5-methyl-3-((4-morpholinyl)methyl)pyrrolo-(1,2,3-de)-1,4-benzoxazin-6-yl)(1-naphthalenyl))methanone inhibits the reaction [[amyloid beta-protein (25-35) results in increased import into cell] which results in increased uptake of Ethidium]], in Hippocampus, Astrocytes (PMID 27757991)
- SR 144528 inhibits the reaction [(3R)-((2,3-dihydro-5-methyl-3-((4-morpholinyl)methyl)pyrrolo-(1,2,3-de)-1,4-benzoxazin-6-yl)(1-naphthalenyl))methanone inhibits the reaction [[amyloid beta-protein (25-35) results in increased import into cell] which results in increased uptake of Ethidium]], in CA1 Region, Hippocampal, Pyramidal Cells (PMID 27757991)
- SR 144528 inhibits the reaction [methanandamide inhibits the reaction [[amyloid beta-protein (25-35) results in increased import into cell] which results in increased uptake of Ethidium]], in Hippocampus, Astrocytes (PMID 27757991)
- [TNFRSF1A protein alternative form co-treated with IL1RN protein] inhibits the reaction [[amyloid beta-protein (25-35) results in increased import into cell] which results in increased uptake of Ethidium], in Cerebral Cortex, Astrocytes, Cells, Cultured (PMID 27757991)
- TNFRSF1A protein alternative form inhibits the reaction [[amyloid beta-protein (25-35) results in increased import into cell] which results in increased uptake of Ethidium], in Cerebral Cortex, Astrocytes, Cells, Cultured (PMID 27757991)
- amyloid beta-protein (25-35) results in decreased long-term synaptic potentiation, in Brain (PMID 30769029)
- forsythiaside inhibits the reaction [amyloid beta-protein (25-35) results in decreased long-term synaptic potentiation], in Brain (PMID 30769029)
- Rimonabant inhibits the reaction [forsythiaside inhibits the reaction [amyloid beta-protein (25-35) results in decreased long-term synaptic potentiation]], in Brain (PMID 30769029)
- (3R)-((2,3-dihydro-5-methyl-3-((4-morpholinyl)methyl)pyrrolo-(1,2,3-de)-1,4-benzoxazin-6-yl)(1-naphthalenyl))methanone inhibits the reaction [amyloid beta-protein (25-35) results in increased neuron death], in CA1 Region, Hippocampal, Pyramidal Cells (PMID 27757991)
- amyloid beta-protein (25-35) results in increased neuron death, in CA1 Region, Hippocampal, Pyramidal Cells (PMID 27757991)
- glyceryl 2-arachidonate inhibits the reaction [amyloid beta-protein (25-35) results in increased neuron death], in CA1 Region, Hippocampal, Pyramidal Cells (PMID 27757991)
- methanandamide inhibits the reaction [amyloid beta-protein (25-35) results in increased neuron death], in CA1 Region, Hippocampal, Pyramidal Cells (PMID 27757991)
- [Rimonabant co-treated with SR 144528] inhibits the reaction [(3R)-((2,3-dihydro-5-methyl-3-((4-morpholinyl)methyl)pyrrolo-(1,2,3-de)-1,4-benzoxazin-6-yl)(1-naphthalenyl))methanone inhibits the reaction [amyloid beta-protein (25-35) results in increased neuron death]], in CA1 Region, Hippocampal, Pyramidal Cells (PMID 27757991)
- [Rimonabant co-treated with SR 144528] inhibits the reaction [glyceryl 2-arachidonate inhibits the reaction [amyloid beta-protein (25-35) results in increased neuron death]], in CA1 Region, Hippocampal, Pyramidal Cells (PMID 27757991)
- [Rimonabant co-treated with SR 144528] inhibits the reaction [methanandamide inhibits the reaction [amyloid beta-protein (25-35) results in increased neuron death]], in CA1 Region, Hippocampal, Pyramidal Cells (PMID 27757991)
- Rimonabant inhibits the reaction [(3R)-((2,3-dihydro-5-methyl-3-((4-morpholinyl)methyl)pyrrolo-(1,2,3-de)-1,4-benzoxazin-6-yl)(1-naphthalenyl))methanone inhibits the reaction [amyloid beta-protein (25-35) results in increased neuron death]], in CA1 Region, Hippocampal, Pyramidal Cells (PMID 27757991)
- Rimonabant inhibits the reaction [glyceryl 2-arachidonate inhibits the reaction [amyloid beta-protein (25-35) results in increased neuron death]], in CA1 Region, Hippocampal, Pyramidal Cells (PMID 27757991)
- Rimonabant inhibits the reaction [methanandamide inhibits the reaction [amyloid beta-protein (25-35) results in increased neuron death]], in CA1 Region, Hippocampal, Pyramidal Cells (PMID 27757991)
- SR 144528 inhibits the reaction [(3R)-((2,3-dihydro-5-methyl-3-((4-morpholinyl)methyl)pyrrolo-(1,2,3-de)-1,4-benzoxazin-6-yl)(1-naphthalenyl))methanone inhibits the reaction [amyloid beta-protein (25-35) results in increased neuron death]], in CA1 Region, Hippocampal, Pyramidal Cells (PMID 27757991)
- SR 144528 inhibits the reaction [glyceryl 2-arachidonate inhibits the reaction [amyloid beta-protein (25-35) results in increased neuron death]], in CA1 Region, Hippocampal, Pyramidal Cells (PMID 27757991)
- SR 144528 inhibits the reaction [methanandamide inhibits the reaction [amyloid beta-protein (25-35) results in increased neuron death]], in CA1 Region, Hippocampal, Pyramidal Cells (PMID 27757991)
- (3R)-((2,3-dihydro-5-methyl-3-((4-morpholinyl)methyl)pyrrolo-(1,2,3-de)-1,4-benzoxazin-6-yl)(1-naphthalenyl))methanone inhibits the reaction [[amyloid beta-protein (25-35) affects nitric oxide metabolic process] which results in increased abundance of Nitric Oxide], in Cerebral Cortex, Astrocytes, Cells, Cultured (PMID 27757991)
- amyloid beta-protein (25-35) affects nitric oxide metabolic process, in Cerebral Cortex, Astrocytes, Cells, Cultured (PMID 27757991)
- [amyloid beta-protein (25-35) affects nitric oxide metabolic process] which results in increased abundance of Nitric Oxide, in Cerebral Cortex, Astrocytes, Cells, Cultured (PMID 27757991)
- amyloid beta-protein (25-35) affects prostaglandin metabolic process, in Brain (PMID 30769029)
- [amyloid beta-protein (25-35) affects prostaglandin metabolic process] which results in increased abundance of Dinoprostone, in Brain (PMID 30769029)
- forsythiaside inhibits the reaction [[amyloid beta-protein (25-35) affects prostaglandin metabolic process] which results in increased abundance of Dinoprostone], in Brain (PMID 30769029)
- Rimonabant inhibits the reaction [forsythiaside inhibits the reaction [[amyloid beta-protein (25-35) affects prostaglandin metabolic process] which results in increased abundance of Dinoprostone]], in Brain (PMID 30769029)
- (3R)-((2,3-dihydro-5-methyl-3-((4-morpholinyl)methyl)pyrrolo-(1,2,3-de)-1,4-benzoxazin-6-yl)(1-naphthalenyl))methanone inhibits the reaction [[amyloid beta-protein (25-35) results in increased protein localization to cell surface] which affects the localization of GJA1 protein], in Cerebral Cortex, Astrocytes, Cells, Cultured (PMID 27757991)
- amyloid beta-protein (25-35) results in increased protein localization to cell surface, in Cerebral Cortex, Astrocytes, Cells, Cultured (PMID 27757991)
- [amyloid beta-protein (25-35) results in increased protein localization to cell surface] which affects the localization of GJA1 protein, in Cerebral Cortex, Astrocytes, Cells, Cultured (PMID 27757991)
- (3R)-((2,3-dihydro-5-methyl-3-((4-morpholinyl)methyl)pyrrolo-(1,2,3-de)-1,4-benzoxazin-6-yl)(1-naphthalenyl))methanone inhibits the reaction [[amyloid beta-protein (25-35) results in increased wide pore channel activity] which results in increased uptake of Ethidium], in Cerebral Cortex, Astrocytes, Cells, Cultured (PMID 27757991)
- (3R)-((2,3-dihydro-5-methyl-3-((4-morpholinyl)methyl)pyrrolo-(1,2,3-de)-1,4-benzoxazin-6-yl)(1-naphthalenyl))methanone inhibits the reaction [[amyloid beta-protein (25-35) results in increased wide pore channel activity] which results in increased uptake of Ethidium], in Hippocampus, Astrocytes (PMID 27757991)
- (3R)-((2,3-dihydro-5-methyl-3-((4-morpholinyl)methyl)pyrrolo-(1,2,3-de)-1,4-benzoxazin-6-yl)(1-naphthalenyl))methanone inhibits the reaction [[amyloid beta-protein (25-35) results in increased wide pore channel activity] which results in increased uptake of Ethidium], in CA1 Region, Hippocampal, Pyramidal Cells (PMID 27757991)
- amyloid beta-protein (25-35) results in increased wide pore channel activity, in Cerebral Cortex, Astrocytes, Cells, Cultured (PMID 27757991)
- amyloid beta-protein (25-35) results in increased wide pore channel activity, in Hippocampus, Astrocytes (PMID 27757991)
- amyloid beta-protein (25-35) results in increased wide pore channel activity, in CA1 Region, Hippocampal, Pyramidal Cells (PMID 27757991)
- [amyloid beta-protein (25-35) results in increased wide pore channel activity] which results in increased uptake of Ethidium, in Cerebral Cortex, Astrocytes, Cells, Cultured (PMID 27757991)
- [amyloid beta-protein (25-35) results in increased wide pore channel activity] which results in increased uptake of Ethidium, in Hippocampus, Astrocytes (PMID 27757991)
- [amyloid beta-protein (25-35) results in increased wide pore channel activity] which results in increased uptake of Ethidium, in CA1 Region, Hippocampal, Pyramidal Cells (PMID 27757991)
- GJA1 protein affects the reaction [[amyloid beta-protein (25-35) results in increased wide pore channel activity] which results in increased uptake of Ethidium], in Cerebral Cortex, Astrocytes, Cells, Cultured (PMID 27757991)
- GJA1 protein modified form inhibits the reaction [[amyloid beta-protein (25-35) results in increased wide pore channel activity] which results in increased uptake of Ethidium], in Cerebral Cortex, Astrocytes, Cells, Cultured (PMID 27757991)
- glyceryl 2-arachidonate inhibits the reaction [[amyloid beta-protein (25-35) results in increased wide pore channel activity] which results in increased uptake of Ethidium], in Cerebral Cortex, Astrocytes, Cells, Cultured (PMID 27757991)
- glyceryl 2-arachidonate inhibits the reaction [[amyloid beta-protein (25-35) results in increased wide pore channel activity] which results in increased uptake of Ethidium], in Hippocampus, Astrocytes (PMID 27757991)
- glyceryl 2-arachidonate inhibits the reaction [[amyloid beta-protein (25-35) results in increased wide pore channel activity] which results in increased uptake of Ethidium], in CA1 Region, Hippocampal, Pyramidal Cells (PMID 27757991)
- IL1RN protein inhibits the reaction [[amyloid beta-protein (25-35) results in increased wide pore channel activity] which results in increased uptake of Ethidium], in Cerebral Cortex, Astrocytes, Cells, Cultured (PMID 27757991)
- methanandamide inhibits the reaction [[amyloid beta-protein (25-35) results in increased wide pore channel activity] which results in increased uptake of Ethidium], in Cerebral Cortex, Astrocytes, Cells, Cultured (PMID 27757991)
- methanandamide inhibits the reaction [[amyloid beta-protein (25-35) results in increased wide pore channel activity] which results in increased uptake of Ethidium], in Hippocampus, Astrocytes (PMID 27757991)
- methanandamide inhibits the reaction [[amyloid beta-protein (25-35) results in increased wide pore channel activity] which results in increased uptake of Ethidium], in CA1 Region, Hippocampal, Pyramidal Cells (PMID 27757991)
- N(6)-(1-iminoethyl)lysine analog inhibits the reaction [[amyloid beta-protein (25-35) results in increased wide pore channel activity] which results in increased uptake of Ethidium], in Cerebral Cortex, Astrocytes, Cells, Cultured (PMID 27757991)
- Rimonabant inhibits the reaction [(3R)-((2,3-dihydro-5-methyl-3-((4-morpholinyl)methyl)pyrrolo-(1,2,3-de)-1,4-benzoxazin-6-yl)(1-naphthalenyl))methanone inhibits the reaction [[amyloid beta-protein (25-35) results in increased wide pore channel activity] which results in increased uptake of Ethidium]], in Cerebral Cortex, Astrocytes, Cells, Cultured (PMID 27757991)
- Rimonabant inhibits the reaction [(3R)-((2,3-dihydro-5-methyl-3-((4-morpholinyl)methyl)pyrrolo-(1,2,3-de)-1,4-benzoxazin-6-yl)(1-naphthalenyl))methanone inhibits the reaction [[amyloid beta-protein (25-35) results in increased wide pore channel activity] which results in increased uptake of Ethidium]], in Hippocampus, Astrocytes (PMID 27757991)
- Rimonabant inhibits the reaction [(3R)-((2,3-dihydro-5-methyl-3-((4-morpholinyl)methyl)pyrrolo-(1,2,3-de)-1,4-benzoxazin-6-yl)(1-naphthalenyl))methanone inhibits the reaction [[amyloid beta-protein (25-35) results in increased wide pore channel activity] which results in increased uptake of Ethidium]], in CA1 Region, Hippocampal, Pyramidal Cells (PMID 27757991)
- Rimonabant inhibits the reaction [glyceryl 2-arachidonate inhibits the reaction [[amyloid beta-protein (25-35) results in increased wide pore channel activity] which results in increased uptake of Ethidium]], in Cerebral Cortex, Astrocytes, Cells, Cultured (PMID 27757991)
- Rimonabant inhibits the reaction [glyceryl 2-arachidonate inhibits the reaction [[amyloid beta-protein (25-35) results in increased wide pore channel activity] which results in increased uptake of Ethidium]], in Hippocampus, Astrocytes (PMID 27757991)
- Rimonabant inhibits the reaction [glyceryl 2-arachidonate inhibits the reaction [[amyloid beta-protein (25-35) results in increased wide pore channel activity] which results in increased uptake of Ethidium]], in CA1 Region, Hippocampal, Pyramidal Cells (PMID 27757991)
- Rimonabant inhibits the reaction [methanandamide inhibits the reaction [[amyloid beta-protein (25-35) results in increased wide pore channel activity] which results in increased uptake of Ethidium]], in Cerebral Cortex, Astrocytes, Cells, Cultured (PMID 27757991)
- Rimonabant inhibits the reaction [methanandamide inhibits the reaction [[amyloid beta-protein (25-35) results in increased wide pore channel activity] which results in increased uptake of Ethidium]], in Hippocampus, Astrocytes (PMID 27757991)
- Rimonabant inhibits the reaction [methanandamide inhibits the reaction [[amyloid beta-protein (25-35) results in increased wide pore channel activity] which results in increased uptake of Ethidium]], in CA1 Region, Hippocampal, Pyramidal Cells (PMID 27757991)
- SB 203580 inhibits the reaction [[amyloid beta-protein (25-35) results in increased wide pore channel activity] which results in increased uptake of Ethidium], in Cerebral Cortex, Astrocytes, Cells, Cultured (PMID 27757991)
- SR 144528 inhibits the reaction [(3R)-((2,3-dihydro-5-methyl-3-((4-morpholinyl)methyl)pyrrolo-(1,2,3-de)-1,4-benzoxazin-6-yl)(1-naphthalenyl))methanone inhibits the reaction [[amyloid beta-protein (25-35) results in increased wide pore channel activity] which results in increased uptake of Ethidium]], in Hippocampus, Astrocytes (PMID 27757991)
- SR 144528 inhibits the reaction [(3R)-((2,3-dihydro-5-methyl-3-((4-morpholinyl)methyl)pyrrolo-(1,2,3-de)-1,4-benzoxazin-6-yl)(1-naphthalenyl))methanone inhibits the reaction [[amyloid beta-protein (25-35) results in increased wide pore channel activity] which results in increased uptake of Ethidium]], in CA1 Region, Hippocampal, Pyramidal Cells (PMID 27757991)
- SR 144528 inhibits the reaction [methanandamide inhibits the reaction [[amyloid beta-protein (25-35) results in increased wide pore channel activity] which results in increased uptake of Ethidium]], in Hippocampus, Astrocytes (PMID 27757991)
- [TNFRSF1A protein alternative form co-treated with IL1RN protein] inhibits the reaction [[amyloid beta-protein (25-35) results in increased wide pore channel activity] which results in increased uptake of Ethidium], in Cerebral Cortex, Astrocytes, Cells, Cultured (PMID 27757991)
- TNFRSF1A protein alternative form inhibits the reaction [[amyloid beta-protein (25-35) results in increased wide pore channel activity] which results in increased uptake of Ethidium], in Cerebral Cortex, Astrocytes, Cells, Cultured (PMID 27757991)
